A compound

[Properties]
Formula: C25H28O4
Exact mass: 392.1988
Mol weight: 392.49

[Classification]
Phytochemical compounds > Flavonoids > Isoflavonoids > 2-Arylbenzofurans

This compound is Mulberrofuran A.
KEGG compound C08846

[Cross-references]
CAS: 68978-04-1
PubChem: 11039
ChEBI: 7017
KNApSAcK: C00002404
NIKKAJI: J2.767.222A
